Reaction: (22S)-22-hydroxycholesterol (MNXM1366469) + an oxidized flavin (MNXM729100) + H2O (WATER) = cholesterol (MNXM726122) + a reduced flavin (MNXM728238) + O2 (MNXM735438)
Not balanced or not checked.
Compounds:
- (22S)-22-hydroxycholesterol (MNXM1366469; chebi:1301), C27H46O2, charge 0, SMILES CC(C)CC[C@H](O)[C@@H](C)[C@H]1CC[C@H]2[C@@H]3CC=C4C[C@@H](O)CC[C@]4(C)[C@H]3CC[C@]12C
- an oxidized flavin (MNXM729100; chebi:60531), C12H8N4O2*, charge -1, SMILES [*]N1C2=CC(C)=C(C)C=C2N=C2C(=O)[N-]C(=O)N=C21
- H2O (WATER; mnx:WATER), H2O, charge 0, SMILES [H]O[H]
- cholesterol (MNXM726122; chebi:16113), C27H46O, charge 0, SMILES CC(C)CCC[C@@H](C)[C@H]1CC[C@H]2[C@@H]3CC=C4C[C@@H](O)CC[C@]4(C)[C@H]3CC[C@]12C
- a reduced flavin (MNXM728238; chebi:62787), C12H11N4O2*, charge 0, SMILES [*]N1C2=CC(C)=C(C)C=C2NC2=C1NC(=O)NC2=O
- O2 (MNXM735438; chebi:15379), O2, charge 0, SMILES O=O

The same reaction in each source database:
- MetaCyc: cholesterol + a reduced [NADPH-hemoprotein reductase] + dioxygen => (22S)-22-hydroxycholesterol + an oxidized [NADPH-hemoprotein reductase] + H2O

Names: steroid 22S-hydroxylase
EC numbers: 1.14.14.178 (steroid 22S-hydroxylase)
Source identifiers: MetaCyc RXN-22820
MetaNetX MNXR199563
